Organism: Homo sapiens

Regulation collected from pathway and interaction resources:
- E2F1 (Transcription factor E2F1) activates [this gene product] [ACSN, SPIKE; PMID 15897325, 18319725]
- FYN (Tyrosine-protein kinase Fyn) acts on [this gene product] [BioGRID, HPRD, PhosphoPoint, SPIKE; PMID 9756930, 16713569]
- CNTN1 (Contactin-1) acts on [this gene product] [CellPhoneDB, ICELLNET, Wojtowicz2020; PMID 35922511]
- FGFR4 (Fibroblast growth factor receptor 4) acts on [this gene product] [Cellinker; PMID 32589946]
- LGALS3 (Galectin-3) acts on [this gene product] [Cellinker; PMID 28364041]
- [this gene product] ([this gene product]) acts on [this gene product] [Baccin2019, ICELLNET, connectomeDB2020; PMID 17982057]
- NTN1 (Netrin-1) acts on [this gene product] [connectomeDB2020; PMID 25656845]
- PTK2B (Protein-tyrosine kinase 2-beta) acts on [this gene product] [HPRD, PhosphoPoint; PMID 11036077]
- WNT5A (Protein Wnt-5a) acts on [this gene product] [CellChatDB, CellTalkDB, Cellinker, EMBRACE, Fantom5, Ramilowski2015, connectomeDB2020, iTALK, talklr; PMID 24335906]
- Signalling regulators without a cited paper, each activates [this gene product]: EDN1 [Wang]
- Signalling regulators without a cited paper, each inhibits [this gene product]: PTAFR [Wang]
- TFAP2A (Transcription factor AP-2-alpha) represses transcription of [this gene product] [ExTRI, NTNU.Curated, TRRUST, DoRothEA confidence D; PMID 10938273, 20805990]
- CREB1 (Cyclic AMP-responsive element-binding protein 1) induces transcription of [this gene product] [ExTRI, NTNU.Curated, RegNetwork, TRED, DoRothEA confidence D; PMID 19703903]
- NR1I2 (Nuclear receptor subfamily 1 group I member 2) induces transcription of [this gene product] [NTNU.Curated; PMID 19703903]
- hsa-miR-329-3p targets the mRNA of [this gene product] [miRTarBase; PMID 23878390]
- hsa-miR-573 targets the mRNA of [this gene product] [miRTarBase; PMID 23670160]
- Binding partners, no direction known: ATF7IP [HPRD, SPIKE; PMID 15231748]

Intercellular roles and location: adhesion, cell adhesion, cell surface, cell surface ligand, extracellular, plasma membrane, plasma membrane transmembrane, receptor, transmembrane, transmembrane predicted

Target: MCAM
Identifier: P43121
Protein name: Cell surface glycoprotein MUC18